# Anirolac (USAN/INN)
KEGG drug D02944

Properties
- Formula: C16H15NO4
- Exact mass: 285.1001
- Mol weight: 285.29

Efficacy
- Analgesic, Anti-inflammatory

Class
- Anti-inflammatory
- DG01504  Nonsteroidal anti-inflammatory drug (NSAID)
- DG01906  Anti-inflammatory drug, acetic acid derivatives

Classification
- Drug groups > Anti-inflammatory > DG01504  Nonsteroidal anti-inflammatory drug (NSAID) > DG01906  Anti-inflammatory drug, acetic acid derivatives

Comment
- Nonsteroidal anti-inflammatory drug (NSAID)

Cross-references
- CAS: 66635-85-6
- PubChem: 17397101
- LigandBox: D02944
- NIKKAJI: J82.338D
